One subsystem of Bordbar2011_TissueSpecific-Hepatocyte_MetabolicNetwork (BioModels MODEL1111070001), a genome-scale metabolic model of Homo sapiens: 11 reactions and 30 genes.

1. CDP-Diacylglycerol synthetase, mitochondrial, human hepatocyte
   CTP + H+ + 0.001 Phosphatidate, Hepatocyte <-> 0.001 CDPdiacylglycerol, human hepatocyte + Diphosphate  (mitochondrion)
   Genes: NM_003818.2

2. CDP-diacylglycerol--serine O-phosphatidyltransferae, mitochondrial, human hepatocyte
   0.001 CDPdiacylglycerol, human hepatocyte + sn-Glycerol 3-phosphate <-> CMP + H+ + 0.001 Phosphatidylglycerophosphate, Hybridoma  (mitochondrion)
   Genes: NM_024419.3

3. phosphatidylglycerol phosphate phosphatase A, mitochondrial, human hepatocyte
   H2O + 0.001 Phosphatidylglycerophosphate, Hybridoma -> 0.001 Phosphatidylglycerol, human hepatocyte + Phosphate  (mitochondrion)

4. glycerol 3-phosphate acyltransferase, hepatocyte specific
   0.013 Dodecanoyl-CoA (n-C12:0CoA) + 0.005 docosahexaenoyl-CoA (C22:6CoA, n-3) + 0.002 docosapentaenoyl-CoA (C22:5CoA, n-3) + 0.002 docosapentaenoyl-CoA (C22:5CoA, n-6) + 0.001 Eicosanoyl-CoA (n-C20:0CoA) + 0.003 eicosenoyl-CoA (C20:1CoA, n-9) + 0.001 eicosapentaenoyl-CoA (C20:5CoA, n-3) + 0.004 eicosatrienoyl-CoA (C20:3CoA, n-6) + 0.001 eicosatrienoyl-CoA (C20:3CoA, n-9) + 0.027 eicosatetraenoyl-CoA (C20:4CoA, n-6) + sn-Glycerol 3-phosphate + 0.06 hexadecenoyl-CoA (C16:1CoA, n-7) + 0.001 heptadecanoyl CoA (C17:0CoA) + 0.124 octadecadienoyl-CoA (C18:2CoA, n-6) + 0.002 octadecatrienoyl-CoA (C18:3CoA, n-3) + 0.001 octadecatrienoyl-CoA (C18:3CoA, n-6) + 0.285 octadecenoyl-CoA (C18:1CoA, n-9) + 0.002 ocosatetraenoyl-CoA (C22:4CoA, n-6) + 0.003 pentadecanoyl-CoA (C15:0CoA) + 0.355 Palmitoyl-CoA (n-C16:0CoA) + 0.073 Stearyl-CoA (n-C18:0CoA) + 0.034 Tetradecanoyl-CoA (n-C14:0CoA) + 0.001 tetradecenoyl-CoA (C14:1CoA, n-7) -> 0.001 1-Acyl-sn-glycerol 3-phosphate, hepatocyte + CoA  (cytoplasm)
   Genes: NM_032717.3 or NM_020918.2

5. 1-Acyl-glycerol-3-phosphate acyltransferase, hepatocyte specific
   0.001 1-Acyl-sn-glycerol 3-phosphate, hepatocyte + 0.013 Dodecanoyl-CoA (n-C12:0CoA) + 0.005 docosahexaenoyl-CoA (C22:6CoA, n-3) + 0.002 docosapentaenoyl-CoA (C22:5CoA, n-3) + 0.002 docosapentaenoyl-CoA (C22:5CoA, n-6) + 0.001 Eicosanoyl-CoA (n-C20:0CoA) + 0.003 eicosenoyl-CoA (C20:1CoA, n-9) + 0.001 eicosapentaenoyl-CoA (C20:5CoA, n-3) + 0.004 eicosatrienoyl-CoA (C20:3CoA, n-6) + 0.001 eicosatrienoyl-CoA (C20:3CoA, n-9) + 0.027 eicosatetraenoyl-CoA (C20:4CoA, n-6) + 0.06 hexadecenoyl-CoA (C16:1CoA, n-7) + 0.001 heptadecanoyl CoA (C17:0CoA) + 0.124 octadecadienoyl-CoA (C18:2CoA, n-6) + 0.002 octadecatrienoyl-CoA (C18:3CoA, n-3) + 0.001 octadecatrienoyl-CoA (C18:3CoA, n-6) + 0.285 octadecenoyl-CoA (C18:1CoA, n-9) + 0.002 ocosatetraenoyl-CoA (C22:4CoA, n-6) + 0.003 pentadecanoyl-CoA (C15:0CoA) + 0.355 Palmitoyl-CoA (n-C16:0CoA) + 0.073 Stearyl-CoA (n-C18:0CoA) + 0.034 Tetradecanoyl-CoA (n-C14:0CoA) + 0.001 tetradecenoyl-CoA (C14:1CoA, n-7) -> CoA + 0.001 Phosphatidate, Hepatocyte  (cytoplasm)
   Genes: NM_178819.2 or NM_182551.3 or NM_018361.3 or NM_001012727.1 or NM_006412.3 or NM_001037553.1 or NM_032741.3 or NM_001002257.1 or NM_006411.2 or NM_153613.2 or NM_020133.2 or NM_020132.4

6. diacylglycerol pyrophosphate phosphatase, human hepatocyte
   H2O + 0.001 Phosphatidate, Hepatocyte -> 0.001 1,2-Diacylglycerol, human hepatocyte + Phosphate  (cytoplasm)
   Genes: NM_003711.2 or NM_003713.3 or NM_177414.1 or NM_176895.1 or NM_177543.1 or NM_003712.2 or NM_177526.1

7. diacylglycerol cholinephosphotransferase, human hepatocyte
   0.001 1,2-Diacylglycerol, human hepatocyte + CDPcholine -> CMP + H+ + 0.001 Phosphatidylcholine, human hepatocyte  (cytoplasm)
   Genes: NM_020244.2 or NM_001007794.1 or NM_006090.3

8. Phosphatidylserine synthase 1, human hepatocyte
   Choline + 0.001 Phosphatidylserine, human hepatocyte <-> 0.001 Phosphatidylcholine, human hepatocyte + L-Serine  (cytoplasm)
   Genes: NM_014754.1

9. CDP-Diacylglycerol synthetase, human hepatocyte
   CTP + H+ + 0.001 Phosphatidate, Hepatocyte <-> 0.001 CDPdiacylglycerol, human hepatocyte + Diphosphate  (cytoplasm)
   Genes: NM_001263.2

10. phosphatidylinositol synthase, human hepatocyte
   0.001 CDPdiacylglycerol, human hepatocyte + myo-Inositol <-> CMP + H+ + 0.001 phosphatidyl-1D-myo-inositol, human hepatocyte  (cytoplasm)
   Genes: NM_006319.3

11. phosphatidylserine decarboxylase, human hepatocyte
   H+ + 0.001 Phosphatidylserine, human hepatocyte -> CO2 + 0.001 Phosphatidylethanolamine, human hepatocyte  (cytoplasm)
   Genes: NM_014338.3

Subsystem: Phospholipid Biosynthesis